Androgen receptor nuclear transcriptional activity in genital-tubercle tissues, reduced
Key event 2393, AOP-Wiki

Level of organisation: Cellular
Organ: undifferentiated genital tubercle
Component: process protein import into nucleus, translocation (GO:0000060), object androgen receptor (PR:000004191), action decreased
Component: process regulation of DNA binding (GO:0051101), object androgen (CHEBI:50113), action decreased
Upstream events: Antagonism, Androgen receptor
Downstream events: Fibroblast growth factor 10, fibroblast growth factor receptor 2 isoform IIIb signaling in genital tissue, reduced
Taxa (evidence): mammals (high), Mus musculus (high), Oryctolagus sp. (high), Homo sapiens (high)
Life stages: Development (high), Fetal to Parturition (high), Foetal (high), Embryo (high)
Sex: Unspecific (high)

Part of:
- Androgen receptor antagonism leads to delayed preputial separation via reduced fibroblast growth factor in genital-tubercle tissues (AOP 619, as key event)

How it works:
The event describes a decrease in androgen receptor (AR)-mediated gene transcription in genital tubercle (GT) tissue. It reflects a state in which AR fails to be activated to as a result of reduced AR translocation to the nucleus, diminished DNA binding to androgen response elements, and/or lower recruitment of transcriptional co-regulators.
The biological compartment it is measured in are GT tissues, particularly mesenchymal and epithelial cells.
AR transcriptional activity is involved in differentiation of the GT by regulating genes that control outgrowth and elongation of the tubercle, formation for the penile erectile tissues, ventral urethral closure and patterning, and morphogenesis of external genitalia.

How it is measured or detected:
Direct evidence with well validated and widely used techniques that strongly correlate with AR activation state.
- Nuclear AR localization, which is the amount of AR protein in the cell nucleus, can be measured via:
- Immunohistochemistry
- Immunofluorescence
- Western blot
- AR DNA binding, which measures androgen response elements on chromatin, can be measured via:
- Chromatin Immunoprecipitation followed by qPCR or seq.
Indirect evidence well validated and widely used techniques that strongly correlate with AR activation state.
- Expression of AR target genes, which measure either mRNA or protein levels of AR-regulated genes, can be measured via:
- RT-qPCR
- RNA-seq
- In situ hybridization
- Proteomics

Taxonomic applicability:
Taxonomic Applicability
Reduced AR nuclear transcriptional activity in genital-tubercle tissues has been measured mammals including humans and rodents (Veyssiere et al., 1985; Agras et al., 2006; Rodriguez et al., 2012). It’s plausible for any species expressing AR in GT tissue developing into external genitalia. SeqAPASS results for taxonomic conservation within Mammalia is attached for AR (AAA51780.1) as AR-SeqAPASS_Mammalia.xlsx.
Lifestage Applicability
AR transcriptional activity in GT tissues is critical in embryonic and fetal periods. AR signalling during this time-period influences genital tissue patterning and morphogenesis.
- Gestation day 18 in rabbits (Veyssiere et al., 1985)
- Gestational day 15.5-17.5 (Miyagawa et al., 2009)
- Gestation day 14 in mice (Agras et al., 2006)
Sex Applicability
The genital tubercle forms early in embryonic development in males and females. AR nuclear transcription occurs in that tissue in both males and females although it is the dominant driver of GT differentiation in males and only occurs transiently and at lower levels in females (Sajjad et al., 2004).

References:
Agras, K., Willingham, E., Liu, B., & Baskin, L. S. (2006). Ontogeny of androgen receptor and disruption of its mRNA expression by exogenous estrogens during morphogenesis of the genital tubercle. The Journal of urology, 176(4), 1883-1888.
Miyagawa, S., Satoh, Y., Haraguchi, R., Suzuki, K., Iguchi, T., Taketo, M. M., ... & Yamada, G. (2009). Genetic interactions of the androgen and Wnt/β-catenin pathways for the masculinization of external genitalia. Molecular endocrinology, 23(6), 871-880
Rodriguez Jr, E., Weiss, D. A., Ferretti, M., Wang, H., Menshenia, J., Risbridger, G., ... & Baskin, L. (2012). Specific morphogenetic events in mouse external genitalia sex differentiation are responsive/dependent upon androgens and/or estrogens. Differentiation, 84(3), 269-279.
Sajjad, Y., Quenby, S., Nickson, P., Lewis-Jones, D. I., & Vince, G. (2004). Immunohistochemical localization of androgen receptors in the urogenital tracts of human embryos. Reproduction, 128(3), 331-339.
Veyssiere, G., Berger, M., Jean-Faucher, C., De Turckheim, M., & Jean, C. (1985). Androgen receptor in genital tubercle of rabbit fetuses and newborns. Ontogeny and properties. Journal of steroid biochemistry, 23(4), 399-404.